molybdenum cofactor (sulfide) biosynthesis

Organism: Mus musculus
Source: MouseCyc (gene list; steps from MetaCyc)

Steps:
1. MoO2-molybdopterin cofactor + L-cysteine + a reduced two electron carrier => thio-molybdenum cofactor + L-alanine + H2O + an oxidized electron carrier (EC 2.8.1.9; RXN-8351)

Genes (1): Mocos

Identifier: PWY-5963
Synonyms: molybdenum cofactor (sulfide) biosynthesis; thio-molybdenum cofactor biosynthesis
Pathway class: Molybdenum-Containing Cofactor Biosynthesis
Linked pathways: MoO2-molybdopterin cofactor -> molybdopterin biosynthesis
Expected taxonomic range: Bacteria; Archaea; Eukaryota
References: PMID 11553608, 3393528, 11598126, 16307306, 15561708, 14726515, 11848841, 12147719, 16234918, 16784786, 9421926, 8514783, 8514782, 1587808, 14761975, 16669776, 11050171, 7836363

Summary (from the reference record of this pathway):
General Background

The transition element molybdenum (Mo) has been long known as an essential micronutrient across the kingdoms of plants, animals, fungi and bacteria. However, molybdate itself is catalytically inactive and, with the exception of bacterial nitrogenase, needs to be activated through complexation by a special cofactor. This molybdenum cofactor (moco) consists of a unique tricyclic pterin compound (molybdopterin) containing a Mo-binding and -coordinating dithiolene group. Moco finally binds to diverse apoproteins and confers activity to the resulting holoproteins ubiquitously involved in essential redox reactions in the global C-, N-, and S-cycles [PMID 11848841] [PMID 16307306].

Although molybdenum enzymes are found in all organism kingdoms only four enzymes have been reported in plants so far [PMID 12147719]. However, the importance of those enzymes is highlighted by the fact that unavailability of Mo, hence failure to complement the apoproteins with moco is lethal for the organism. Moco enzymes in plants are subdivided into two classes, assimilatory nitrate reductase (NADH) [PMID 3393528] and sulfite oxidase [PMID 11598126] originating from the dioxo-form of moco and xanthine dehydrogenase [PMID 14726515] and aldehyde oxidase / indole-3-acetaldehyde oxidase / abscisic aldehyde oxidase [PMID 11050171] that require the addition of a terminal inorganic sulfur to the Mo center (sulfo-form of moco) for enzymatic activity.

The chemical nature and biosynthesis of moco has been investigated in detail in bacteria, e.g. [PMID 7836363, 8514783, 8514782, 1587808, 14761975]. The group of R.R. Mendel (TU Braunschweig) has considerably contributed to the corresponding research in plants which results have been summarized in several excellent reviews [PMID 16669776, 16784786, 12147719, 16234918, 9421926].

About This Pathway

Plant enzymes such as aldehyde oxidase (AO) and xanthine dehydrogenase (XDH) depend on the sulfo-form of molybdenum cofactor (moco). The so called maturation of moco involves the addition of sulfur to the Mo center catalyzed by the moco sulfurase (ABA3) [PMID 11553608, 15561708]. This enzyme again is a two-domain protein that generates an enzyme-bound persulfide intermediate (ABA3-NifS domain) whereas the C-terminal domain is probably involved in recognizing target enzymes and posttranslational activation of ABA3 [PMID 11553608]. However, whether the sulfuration of moco is carried out before or after the insertion into the apoenzyme remains to be investigated.
